The molecular mechanism involved in lncRNA DLX6-AS1 affecting LCSCs by regulating STAT3 signaling pathway through affecting CADM1 promoter methylation
Down-regulated lncRNA DLX6-AS1 inhibits tumorigenesis through STAT3 signaling pathway by suppressing CADM1 promoter methylation in liver cancer stem cells. Dong-Mei Wu, et al. J Exp Clin Cancer Res. 2019;38:237. PMC6554918, F8

The molecular mechanism involved in lncRNA DLX6-AS1 affecting LCSCs by regulating STAT3 signaling pathway through affecting CADM1 promoter methylation. Down-regulation of lncRNA DLX6-AS1 inhibited CADM1 promoter methylation, increased CADM1 expression, and suppressed the activation of the STAT3 signaling pathway, and finally the expression of CD133 and CD13 in LCSCs were decreased and the progression of LCSCs was repressed. lncRNA DLX6-AS1, long non-coding RNA DLX6-AS1; CADM1, cell adhesion molecule; STAT3, signal transducer and activator of transcription 3; LCSC, liver cancer stem cells

Candidate Homo sapiens genes, from OCR of the figure and alias matching: CADM1, PROM1, STAT3, ANPEP
